ITGA11+ITGB1
Organism: Homo sapiens
Identifier: complex of P05556_Q9UKX5

Regulation collected from pathway and interaction resources:
1. COL1A1 (Collagen alpha-1(I) chain) activates ITGA11+ITGB1 [CellChatDB, CellPhoneDB, HPMR, ICELLNET, SIGNOR; PMID 10464311, 30808244, 7688313, 15147720, 16988024, 21421911, 26857815, 12496264]
2. COL1A2 (Collagen alpha-2(I) chain) activates ITGA11+ITGB1 [CellChatDB, CellPhoneDB, Cellinker, ICELLNET, SIGNOR; PMID 30808244, 15147720, 16988024, 21421911, 26857815, 12496264]
3. COL2A1 (Collagen alpha-1(II) chain) acts on ITGA11+ITGB1 [CellChatDB, CellPhoneDB, Cellinker, ICELLNET; PMID 7688313, 9685391, 15147720, 16988024, 21421911, 26857815]
4. COL4A1 (Collagen alpha-1(IV) chain) acts on ITGA11+ITGB1 [CellChatDB, CellPhoneDB, Cellinker, ICELLNET; PMID 8223488, 15147720, 16988024, 21421911, 26857815]
5. COL10A1 (Collagen alpha-1(X) chain) acts on ITGA11+ITGB1 [CellPhoneDB, ICELLNET; PMID 15147720, 16988024, 21421911, 26857815]
6. COL11A1 (Collagen alpha-1(XI) chain) acts on ITGA11+ITGB1 [CellPhoneDB, ICELLNET; PMID 15147720, 16988024, 21421911, 26857815]
7. COL11A2 (Collagen alpha-2(XI) chain) acts on ITGA11+ITGB1 [CellPhoneDB, ICELLNET; PMID 15147720, 16988024, 21421911, 26857815]
8. COL12A1 (Collagen alpha-1(XII) chain) acts on ITGA11+ITGB1 [CellPhoneDB, ICELLNET; PMID 15147720, 16988024, 21421911, 26857815]
9. COL13A1 (Collagen alpha-1(XIII) chain) acts on ITGA11+ITGB1 [CellPhoneDB, ICELLNET; PMID 15147720, 16988024, 21421911, 26857815]
10. COL14A1 (Collagen alpha-1(XIV) chain) acts on ITGA11+ITGB1 [CellPhoneDB, ICELLNET; PMID 15147720, 16988024, 21421911, 26857815]
11. COL15A1 (Collagen alpha-1(XV) chain) acts on ITGA11+ITGB1 [CellPhoneDB, ICELLNET; PMID 15147720, 16988024, 21421911, 26857815]
12. COL16A1 (Collagen alpha-1(XVI) chain) acts on ITGA11+ITGB1 [CellPhoneDB, ICELLNET; PMID 15147720, 16988024, 21421911, 26857815]
13. COL17A1 (Collagen alpha-1(XVII) chain) acts on ITGA11+ITGB1 [CellPhoneDB, ICELLNET; PMID 15147720, 16988024, 21421911, 26857815]
14. COL18A1 (Collagen alpha-1(XVIII) chain) acts on ITGA11+ITGB1 [CellPhoneDB, ICELLNET; PMID 15147720, 16988024, 21421911, 26857815]
15. COL19A1 (Collagen alpha-1(XIX) chain) acts on ITGA11+ITGB1 [CellPhoneDB, ICELLNET; PMID 15147720, 16988024, 21421911, 26857815]
16. COL20A1 (Collagen alpha-1(XX) chain) acts on ITGA11+ITGB1 [CellPhoneDB, ICELLNET; PMID 15147720, 16988024, 21421911, 26857815]
17. COL21A1 (Collagen alpha-1(XXI) chain) acts on ITGA11+ITGB1 [CellPhoneDB, ICELLNET; PMID 15147720, 16988024, 21421911, 26857815]
18. COL22A1 (Collagen alpha-1(XXII) chain) acts on ITGA11+ITGB1 [CellPhoneDB, ICELLNET; PMID 15147720, 16988024, 21421911, 26857815]
19. COL24A1 (Collagen alpha-1(XXIV) chain) acts on ITGA11+ITGB1 [CellPhoneDB, ICELLNET; PMID 15147720, 16988024, 21421911, 26857815]
20. COL26A1 (Collagen alpha-1(XXVI) chain) acts on ITGA11+ITGB1 [CellPhoneDB, ICELLNET; PMID 15147720, 16988024, 21421911, 26857815]
21. COL27A1 (Collagen alpha-1(XXVII) chain) acts on ITGA11+ITGB1 [CellPhoneDB, ICELLNET; PMID 15147720, 16988024, 21421911, 26857815]
22. COL28A1 (Collagen alpha-1(XXVIII) chain) acts on ITGA11+ITGB1 [CellPhoneDB, ICELLNET; PMID 15147720, 16988024, 21421911, 26857815]
23. COL3A1 (Collagen alpha-1(III) chain) acts on ITGA11+ITGB1 [CellPhoneDB, ICELLNET; PMID 15147720, 16988024, 21421911, 26857815]
24. COL4A2 (Collagen alpha-2(IV) chain) acts on ITGA11+ITGB1 [CellChatDB, CellPhoneDB, ICELLNET; PMID 15147720, 16988024, 21421911, 26857815]
25. COL4A3 (Collagen alpha-3(IV) chain) acts on ITGA11+ITGB1 [CellChatDB, CellPhoneDB, ICELLNET; PMID 15147720, 16988024, 21421911, 26857815]
26. COL4A4 (Collagen alpha-4(IV) chain) acts on ITGA11+ITGB1 [CellChatDB, CellPhoneDB, ICELLNET; PMID 15147720, 16988024, 21421911, 26857815]
27. COL4A5 (Collagen alpha-5(IV) chain) acts on ITGA11+ITGB1 [CellChatDB, CellPhoneDB, ICELLNET; PMID 15147720, 16988024, 21421911, 26857815]
28. COL4A6 (Collagen alpha-6(IV) chain) acts on ITGA11+ITGB1 [CellChatDB, CellPhoneDB, ICELLNET; PMID 15147720, 16988024, 21421911, 26857815]
29. COL5A1 (Collagen alpha-1(V) chain) acts on ITGA11+ITGB1 [CellPhoneDB, ICELLNET; PMID 15147720, 16988024, 21421911, 26857815]
30. COL5A2 (Collagen alpha-2(V) chain) acts on ITGA11+ITGB1 [CellPhoneDB, ICELLNET; PMID 15147720, 16988024, 21421911, 26857815]
31. COL5A3 (Collagen alpha-3(V) chain) acts on ITGA11+ITGB1 [CellPhoneDB, ICELLNET; PMID 15147720, 16988024, 21421911, 26857815]
32. COL6A1 (Collagen alpha-1(VI) chain) acts on ITGA11+ITGB1 [CellChatDB, CellPhoneDB, ICELLNET; PMID 15147720, 16988024, 21421911, 26857815]
33. COL6A2 (Collagen alpha-2(VI) chain) acts on ITGA11+ITGB1 [CellChatDB, CellPhoneDB, ICELLNET; PMID 15147720, 16988024, 21421911, 26857815]
34. COL6A3 (Collagen alpha-3(VI) chain) acts on ITGA11+ITGB1 [CellChatDB, CellPhoneDB, ICELLNET; PMID 15147720, 16988024, 21421911, 26857815]
35. COL6A5 (Collagen alpha-5(VI) chain) acts on ITGA11+ITGB1 [CellChatDB, CellPhoneDB, ICELLNET; PMID 15147720, 16988024, 21421911, 26857815]
36. COL6A6 (Collagen alpha-6(VI) chain) acts on ITGA11+ITGB1 [CellChatDB, CellPhoneDB, ICELLNET; PMID 15147720, 16988024, 21421911, 26857815]
37. COL7A1 (Collagen alpha-1(VII) chain) acts on ITGA11+ITGB1 [CellPhoneDB, ICELLNET; PMID 15147720, 16988024, 21421911, 26857815]
38. COL8A1 (Collagen alpha-1(VIII) chain) acts on ITGA11+ITGB1 [CellPhoneDB, ICELLNET; PMID 15147720, 16988024, 21421911, 26857815]
39. COL8A2 (Collagen alpha-2(VIII) chain) acts on ITGA11+ITGB1 [CellPhoneDB, ICELLNET; PMID 15147720, 16988024, 21421911, 26857815]
40. COL9A1 (Collagen alpha-1(IX) chain) acts on ITGA11+ITGB1 [CellChatDB, CellPhoneDB, ICELLNET; PMID 15147720, 16988024, 21421911, 26857815]
41. COL9A2 (Collagen alpha-2(IX) chain) acts on ITGA11+ITGB1 [CellChatDB, CellPhoneDB, ICELLNET; PMID 15147720, 16988024, 21421911, 26857815]
42. COL9A3 (Collagen alpha-3(IX) chain) acts on ITGA11+ITGB1 [CellChatDB, CellPhoneDB, ICELLNET; PMID 15147720, 16988024, 21421911, 26857815]
43. DOK1 (Docking protein 1) inhibits ITGA11+ITGB1 [SIGNOR; PMID 19118207]
44. ITGB1BP1 (Integrin beta-1-binding protein 1) inhibits ITGA11+ITGB1 [SIGNOR; PMID 19118207]
45. TLN1 (Talin-1) activates ITGA11+ITGB1 [SIGNOR; PMID 19118207]

Intercellular roles and location: adhesion, cell surface, cell surface ligand, extracellular, matrix adhesion, plasma membrane, plasma membrane transmembrane, receptor, transmembrane